Reaction: 3-benzyl-3,6-dihydroxy-6-(hydroxymethyl)-diketopiperazine (MNXM147774) + 2 an oxidized flavin (MNXM729100) + 2 H2O (WATER) = cyclo(L-phenylalanyl-L-seryl) (MNXM148173) + 2 a reduced flavin (MNXM728238) + 2 O2 (MNXM735438)
Not balanced or not checked.
Compounds:
- 3-benzyl-3,6-dihydroxy-6-(hydroxymethyl)-diketopiperazine (MNXM147774; metacycM:CPD-17045), C12H14N2O5, charge 0, SMILES O=C1N[C@@](O)(CC2=CC=CC=C2)C(=O)N[C@@]1(O)CO
- an oxidized flavin (MNXM729100; chebi:60531), C12H8N4O2*, charge -1, SMILES [*]N1C2=CC(C)=C(C)C=C2N=C2C(=O)[N-]C(=O)N=C21
- H2O (WATER; mnx:WATER), H2O, charge 0, SMILES [H]O[H]
- cyclo(L-phenylalanyl-L-seryl) (MNXM148173; metacycM:CPD-17043), C12H14N2O3, charge 0, SMILES O=C1N[C@@H](CC2=CC=CC=C2)C(=O)N[C@H]1CO
- a reduced flavin (MNXM728238; chebi:62787), C12H11N4O2*, charge 0, SMILES [*]N1C2=CC(C)=C(C)C=C2NC2=C1NC(=O)NC2=O
- O2 (MNXM735438; chebi:15379), O2, charge 0, SMILES O=O

The same reaction in each source database:
- MetaCyc: cyclo(L-phenylalanyl-L-seryl) + 2 a reduced [NADPH-hemoprotein reductase] + 2 dioxygen => 3-benzyl-3,6-dihydroxy-6-(hydroxymethyl)-diketopiperazine + 2 an oxidized [NADPH-hemoprotein reductase] + 2 H2O

Names: cyclo(L-Phe-L-Ser) monooxygenase
EC numbers: 1.14.14
Source identifiers: MetaCyc RXN-15679
MetaNetX MNXR119541
